Text mining of the figure suggests these Homo sapiens genes: DUSP1, PGAM5, BAX, GSDMD, VRK2, SNX9, FH

Caption: Mitochondrial membrane permeabilization results in mtDNA leakage. The opening of the mPTP induces MIMP, leading to mtDNA release, a process that is further intensified by GRP75 deficiency. The formation of BAX/BAK macropores initiates MOMP, allowing greater amounts of mtDNA to be released into the cytosol, while PGAM5, the DUSP1/JNK pathway, and the reduction of SAM50 facilitate the recruitment of BAX to the mitochondrial membrane. BAX/BAK macropores can also cause the extrusion of the IMM, leading to mitochondrial herniation, which may directly result in IMM rupture and the release of mtDNA. Alternatively, this process can lead to the formation of MDV that transport mtDNA to lysosomes or the extracellular space. The rupture of MDV during this process can also lead to the release of mtDNA into the cytosol. MDV can also bud directly from the IMM, a process that depends on the SNX9 protein. This process is further enhanced by fumarate accumulation resulting from FH deficiency. Following the selective splicing of SASF6, BAX forms the BAX-κ splice variant, whose accumulation on the membrane also contributes to mtDNA leakage. VDAC oligomeric pores mediate mtDNA leakage by inducing MOMP. The presence of mtDNA in the intermembrane space and ox-mtDNA in the cytosol promotes VDAC oligomerization. Similarly, VRK2, PKC-δ, and TGF-β contribute to this process, while GRP75 deficiency indirectly facilitates VDAC aggregation. GSDMD forms pores in the mitochondrial or cellular membranes, allowing the release of mtDNA into the cytosol or extracellular space, with ox-mtDNA also promoting the formation of GSDMD pores
Paper: Mitochondrial DNA leakage: underlying mechanisms and therapeutic implications in neurological disorders. Guangming Zhang, et al. J Neuroinflammation. 2025;22(NA). PMC11806845, F1
Pathway figure: Mitochondrial membrane permeabilization results in mtDNA leakage
